A biosynthetic gene cluster
Organism: Botrytis cinerea (NCBI taxon 40559)
Biosynthetic class: PKS, Iterative type I
Locus: HE802545.1. Evidence linking the locus to the compound: Gene expression correlated with compound production; Heterologous expression
Annotation: completeness complete, quality questionable, entry retired (Entry is spread over multiple contigs).

References: PMID 23308280

This cluster makes bikaverin (MIBiG BGC0001158).

Compounds
- bikaverin: C20H14O8, 382.0689 Da; SMILES CC1=CC(=CC2=C1C(=O)C3=C(O2)C(=C4C(=C3O)C(=O)C=C(C4=O)OC)O)OC; bioactivity: antibacterial, antifungal; database ids pubchem:5281730